MNXR180918: UDP-arabinose:O-glycan 1,2-beta-L-arabinosyltransferase (4hproaraaraara)

Reaction: UDP (MNXM1102128) + Hyp(4-b1)Ara(2-b1)Ara(2-b1)Ara (MNXM147486) = UDP-beta-L-arabinopyranose (MNXM1108369) + Hyp(4-b1)Ara(2-b1)Ara (MNXM147125)
Not balanced or not checked.

The same reaction in each source database:
- ModelSEED rxn35337 (UDP-arabinose:O-glycan 1,2-beta-L-arabinosyltransferase (4hproaraaraara); R_B2ARAT4): UDP-L-arabinose + Hyp(4-b1)Ara(2-b1)Ara = UDP + Hyp(4-b1)Ara(2-b1)Ara(2-b1)Ara
